Organism: Pseudomonas putida (strain ATCC 47054 / DSM 6125 / CFBP 8728 / NCIMB 11950 / KT2440)

Member: D-glycero-beta-D-manno-heptose-1,7-bisphosphate 7-phosphatase, gene gmhB (PP_0059), UniProt Q88RS0, EC 3.1.3.82
  D-glycero-beta-D-manno-heptose 1,7-bisphosphate + H2O = D-glycero-beta-D-manno-heptose 1-phosphate + phosphate [RHEA:28518] PMID:25848029
  Cofactors: Mg(2+), Zn(2+)
  Location: Cytoplasm
  Function: Converts the D-glycero-beta-D-manno-heptose 1,7-bisphosphate (beta-HBP) intermediate into D-glycero-beta-D-manno-heptose 1-phosphate by removing the phosphate group at the C-7 position.
  Evidence for the pathway: by similarity

Pathway: LPS core biosynthesis (bacterial outer membrane biogenesis) in Pseudomonas putida (strain ATCC 47054 / DSM 6125 / CFBP 8728 / NCIMB 11950 / KT2440).
